Regulon: AcnR regulon
Species: Corynebacterium amycolatum SK46
Database: RegPrecise 3
Biological process: Tricarboxylic acid cycle
Effector: Citrate
Regulator family: TetR
Regulator locus tag: CORAM0001_0959
Regulog: AcnR - Corynebacteriaceae
Regulator type: Transcription factor
Regulation mode: repressor
Size: 2 genes in 1 operons
Method: comparative genomics reconstruction; positions are relative to the first gene's start codon

Regulated operons:
Operon acnA-acnR
  Site: CAGAACGTTCGTACTG at -211 (score 6)
  acnA (CORAM0001_0960): Aconitate hydratase (EC 4.2.1.3)
  acnR (CORAM0001_0959): Aconitase gene transcriptional regulator AcnR, TetR family
